# DVU0436 regulon

Organism: Desulfovibrio vulgaris str. Miyazaki F
Source: RegPrecise 3
Regulator type: Transcription factor
Size: 3 genes in 1 operons
Method: comparative genomics reconstruction; positions are relative to the first gene's start codon

Regulated operons:
Operon DvMF_1517-DvMF_1516-DvMF_1515
  Site: TTCTTAAACACTCGTTTAAGTA at -160 (score 7)
  DvMF_1517: Transcriptional regulator, TetR family
  DvMF_1516: efflux transporter, RND family, MFP subunit
  DvMF_1515: RND multidrug efflux transporter; Acriflavin resistance protein

Regulator family: TetR
Regulator locus tag: DvMF_1517
Regulog: DVU0436 - Desulfovibrionales
